Type: protein
Organism: Homo sapiens

Curated causal relations that act on it:
TFAP2A (Transcription factor AP-2-alpha) increases the expression of [this protein] by transcriptional regulation.
  Evidence (PMID 21556774; Homo sapiens): Aberrant expression of [this protein] has been shown to be associated with several neurological diseases and malignant neoplasms. To identify transcriptional regulators of [this protein] expression, we examined its promoter for binding sites of transcription factors and identified four potential AP-2 binding sites in addition to a p53 binding site reported previously Taken together, our results indicate that AP-2_ up-regulates the transcription of the [this protein] gene through stabilizing p53

TFAP2B (Transcription factor AP-2-beta) increases the expression of [this protein] by transcriptional regulation.
  Evidence (PMID 21556774; Homo sapiens): Aberrant expression of [this protein] has been shown to be associated with several neurological diseases and malignant neoplasms. To identify transcriptional regulators of [this protein] expression, we examined its promoter for binding sites of transcription factors and identified four potential AP-2 binding sites in addition to a p53 binding site reported previously Taken together, our results indicate that AP-2_ up-regulates the transcription of the [this protein] gene through stabilizing p53

TP53 (Cellular tumor antigen p53) increases the expression of [this protein] by transcriptional regulation.
  Evidence (PMID 21556774; Homo sapiens): Aberrant expression of [this protein] has been shown to be associated with several neurological diseases and malignant neoplasms. To identify transcriptional regulators of [this protein] expression, we examined its promoter for binding sites of transcription factors and identified four potential AP-2 binding sites in addition to a p53 binding site reported previously Taken together, our results indicate that AP-2_ up-regulates the transcription of the [this protein] gene through stabilizing p53

Regulated entity: CRYAB
Identifier: P02511
Protein name: Alpha-crystallin B chain